Pathway figure: Putative working mode of the MdVQ37 regulatory function in the apple response to HT stress
Paper: MdVQ37 overexpression reduces basal thermotolerance in transgenic apple by affecting transcription factor activity and salicylic acid homeostasis. Qinglong Dong, et al. Hortic Res. 2021;8:220. PMC8484266, F8

Caption: As a transcriptional regulator, overexpression of MdVQ37 can affect the transcriptional activity of multiple TFs, and indirectly up-regulated the expression of SA catabolism genes MdS5H1 and MdS5H2. This causes reduction in endogenous SA content and disruption in SA-dependent signaling pathways. Moreover, increased expression of MdVQ37 also resulted in unknown signal pathway. All of these changes resulted in higher ROS accumulation and lower photosynthetic capacity, and reduced basal thermotolerance under HT stress
